Class: catalytic receptor

Ligands:
Approved drug: repotrectinib (inhibitor, inhibition; pIC50 9.5; human; IC50 for TRKBG639R is 2.7 nM; PMID 30093503)
Approved drug: taletrectinib (inhibitor, inhibition; pIC50 8.6; human; PMID 31399568)
Approved drug: zurletrectinib (inhibitor, inhibition; pIC50 9.8; human; PMID 38902532)
AZD1332 (inhibitor, inhibition, family selective; pIC50 8.3; human)
CEP-11981 (inhibitor, inhibition; pIC50 8.3; human; PMID 22148921)
CH7057288 (inhibitor, inhibition; pIC50 8.7; human; PMID 36066182)
DDR1/2 inhibitor 5n (inhibitor, inhibition; pKd 8.0; human; PMID 30075624)
DZX19 (inhibitor, inhibition; pIC50 8.6; human)
GNF-5837 (inhibitor, inhibition, family selective; pIC50 8.1; human; PMID 24900443)
GR-389988 (inhibitor, inhibition; pIC50 10.0; human)
GW-2580 (inhibitor, inhibition; pKd 7.4; human; PMID 22037378)
MK-2461 (inhibitor, inhibition; pIC50 7.2; human; PMID 20145145)
ONO-7579 (inhibitor, inhibition; PMID 32217770)
RIPK1 inhibitor 22b (inhibitor, inhibition; pIC50 8.1; human; PMID 30480444)
compound 8e [PMID: 24432909] (inhibitor, inhibition; pIC50 8.4; human; PMID 24432909)
emzeltrectinib (inhibitor, inhibition; pIC50 9.0; human)
eratrectinib (inhibitor, inhibition; pIC50 9.2; human)
selitrectinib (inhibitor, inhibition; pIC50 8.5; human)

Rank order of potency: BDNF, neurotrophin-4 > neurotrophin-3 (Human)

Target: neurotrophic receptor tyrosine kinase 2
Family: Type VII RTKs: Neurotrophin receptor/Trk family
Genes: human NTRK2; mouse Ntrk2; rat Ntrk2